Allelic origins of the carotenoid pathway genes
Phylogenetic Origin of Primary and Secondary Metabolic Pathway Genes Revealed by C. maxima and C. reticulata Diagnostic SNPs. Milena do Amaral, et al. Front Plant Sci. 2019;10:1128. PMC6771394, F6

Allelic origins of the carotenoid pathway genes. The red and blue arrows indicate C. reticulata and C. maxima alleles, respectively. The yellow arrows indicate the C. medica allele. The black arrows correspond to alleles with undefined origin.

Possible Homo sapiens genes, matched automatically to the figure's text: DES, TW, FOS, HLA-DRB1, TH
